MNXR142765: Demand for gncore 2, Golgi Apparatus

Reaction: GlcNAc-alpha-1,4-Core 2 (MNXM18092) [side 1] = GlcNAc-alpha-1,4-Core 2 (MNXM18092) [side 2]
Mass and charge balanced. Transport between compartments.
Compounds:
- GlcNAc-alpha-1,4-Core 2 (MNXM18092; biggM:gncore2)

The same reaction in each source database:
- BiGG DM_gncore2_g (Demand for gncore 2, Golgi Apparatus): GlcNAc-alpha-1,4-Core 2 [model boundary] = GlcNAc-alpha-1,4-Core 2 [Golgi]
- BiGG EX_gncore2_e (Exchange of GlcNac-Alpha-1, 4-Core 2): GlcNAc-alpha-1,4-Core 2 [model boundary] = GlcNAc-alpha-1,4-Core 2 [extracellular]
- BiGG GNCORE2t (Transport of gncore 2, Golgi Apparatus): GlcNAc-alpha-1,4-Core 2 [cytosol] = GlcNAc-alpha-1,4-Core 2 [Golgi]
- BiGG GNCORE2te (Extracellular Transport of gncore 2): GlcNAc-alpha-1,4-Core 2 [extracellular] = GlcNAc-alpha-1,4-Core 2 [cytosol]
